A biochemical reaction

## Equation
L-Valine <=> 2-Methylpropanamine + CO2

## Compounds
* CO2 (C00011, CO2)
* L-Valine (C00183, C5H11NO2)
* 2-Methylpropanamine (C02787, C4H11N)

## Substrate-product pairs
* L-Valine / 2-Methylpropanamine (RC00517)

The reaction described above: L-valine carboxy-lyase (2-methylpropanamine-forming)
KEGG reaction R01437

## Enzymes
* valine decarboxylase (EC 4.1.1.14)

## Cross-references
* RHEA: 18992
